Compound: Oxiconazole
KEGG compound C08074

## Properties
* Formula: C18H13Cl4N3O
* Exact mass: 426.9813
* Mol weight: 429.12

## Comment
* Same as: D08313

## Cross-references
* CAS: 64211-45-6
* PubChem: 10274
* ChEBI: 7825
* J-GLOBAL: J19.579K
